CTP biosynthesis via de novo pathway in Frankia alni (strain DSM 45986 / CECT 9034 / ACN14a)

Class: Pyrimidine metabolism

Sub-pathway: UDP from UMP (UMPK route)
Step 1 of 1: Uridylate kinase, gene pyrH (FRAAL6542), UniProt Q0RBL9, EC 2.7.4.22
  UMP + ATP = UDP + ADP [RHEA:24400]
  Regulation: Inhibited by UTP.
  Location: Cytoplasm
  Function: Catalyzes the reversible phosphorylation of UMP to UDP.
  Evidence for the pathway: by sequence model
